Type: synthetic organic, approved drug

Targets:
1. α1A-adrenoceptor [ADRA1A] (antagonist, non-selective; pKi 9.7-10.7; human; PMID 9249248, 7651358, 9490024, 10369480, 10334511, 7815325, 32608144, 31285236)
2. α1B-adrenoceptor [ADRA1B] (antagonist, inverse agonist; pKi 8.1-9.7; human; PMID 9249248, 7651358, 10369480, 32608144)
3. α1D-adrenoceptor [ADRA1D] (antagonist; pKi 9.2-10.2; human; PMID 9249248, 7651358, 10369480, 32608144)

Ligand: tamsulosin